telaprevir
Homo sapiens, Comparative Toxicogenomics Database, MeSH C486464

Interactions in context:
- telaprevir inhibits the reaction [CYP3A4 protein results in increased metabolism of Simvastatin] (PMID 24927617)
